TMA16 (SGD:S000005778)
GO-CAM causal activity model. Organism: Saccharomyces cerevisiae S288C.

Annotated activities:
- TMA16 has no recorded biological process [GO_REF:0000015]
- TMA16 has no recorded molecular function [GO_REF:0000015]
Other statements:
- TMA16 (located in nucleus) [PMID 14562095]